2-biomasa proteina in Piscirickettsia salmonis
Subsystem of Fuentealb2016 - Genome-scale metabolic reconstruction (iPF215) of Piscirickettsia salmonis LF-89 (BioModels MODEL1610250000), a genome-scale metabolic model of Piscirickettsia salmonis. It holds 1 reaction and 71 genes.

reaction | equation | compartment | EC | gene rule | PMID
rxn13782_c0: Protein biosynthesis | 0.61191 L-Lysine (cpd00039_c0_c) + 0.57518 L-Serine + 0.53461 Glycine + 0.19785 L-Histidine (cpd00119_c0_c) + 0.10485 L-Cysteine (cpd00084_c0_c) + 0.44931 L-Asparagine + 0.38178 L-Arginine (cpd00051_c0_c) + 0.45316 L-Threonine (cpd00161_c0_c) + 0.09863 L-Tryptophan + 0.44368 L-Aspartate + 0.94037 L-Leucine (cpd00107_c0_c) + 0.34002 L-Proline (cpd00129_c0_c) + 0.41376 L-Phenylalanine (cpd00066_c0_c) + 0.37171 L-Glutamine + 0.32432 L-Tyrosine (cpd00069_c0_c) + 0.20436 L-Methionine (cpd00060_c0_c) + 0.52217 L-Glutamate (cpd00023_c0_c) + 0.65693 L-Alanine + 0.71587 L-Isoleucine (cpd00322_c0_c) + 0.54497 L-Valine (cpd00156_c0_c) => Protein biosynthesis (cpd17041_c0_c) | cytoplasm | - | (((((((((((((((((((((((((((((((((((((((((((((((((((((((((((((((((((((0000000.0.peg.1063 and 0000000.0.peg.1064) and 0000000.0.peg.1066) and 0000000.0.peg.1105) and 0000000.0.peg.1106) and 0000000.0.peg.1129) and 0000000.0.peg.1132) and 0000000.0.peg.1204) and 0000000.0.peg.1265) and 0000000.0.peg.1289) and 0000000.0.peg.1409) and 0000000.0.peg.1410) and 0000000.0.peg.1597) and 0000000.0.peg.223) and 0000000.0.peg.224) and 0000000.0.peg.225) and 0000000.0.peg.228) and 0000000.0.peg.229) and 0000000.0.peg.232) and 0000000.0.peg.233) and 0000000.0.peg.234) and 0000000.0.peg.235) and 0000000.0.peg.236) and 0000000.0.peg.237) and 0000000.0.peg.238) and 0000000.0.peg.239) and 0000000.0.peg.240) and 0000000.0.peg.241) and 0000000.0.peg.242) and 0000000.0.peg.243) and 0000000.0.peg.244) and 0000000.0.peg.245) and 0000000.0.peg.246) and 0000000.0.peg.247) and 0000000.0.peg.248) and 0000000.0.peg.249) and 0000000.0.peg.250) and 0000000.0.peg.251) and 0000000.0.peg.252) and 0000000.0.peg.254) and 0000000.0.peg.255) and 0000000.0.peg.256) and 0000000.0.peg.257) and 0000000.0.peg.259) and 0000000.0.peg.268) and 0000000.0.peg.279) and 0000000.0.peg.282) and 0000000.0.peg.301) and 0000000.0.peg.360) and 0000000.0.peg.367) and 0000000.0.peg.427) and 0000000.0.peg.441) and 0000000.0.peg.455) and 0000000.0.peg.456) and 0000000.0.peg.476) and 0000000.0.peg.507) and 0000000.0.peg.544) and 0000000.0.peg.550) and 0000000.0.peg.580) and 0000000.0.peg.622) and 0000000.0.peg.625) and 0000000.0.peg.627) and 0000000.0.peg.628) and 0000000.0.peg.640) and 0000000.0.peg.641) and 0000000.0.peg.658) and 0000000.0.peg.715) and 0000000.0.peg.892) and 0000000.0.peg.942) and 0000000.0.peg.943) and 0000000.0.peg.996 | -

Genes: 0000000.0.peg.1063, 0000000.0.peg.1064, 0000000.0.peg.1066, 0000000.0.peg.1105, 0000000.0.peg.1106, 0000000.0.peg.1129, 0000000.0.peg.1132, 0000000.0.peg.1204, 0000000.0.peg.1265, 0000000.0.peg.1289, 0000000.0.peg.1409, 0000000.0.peg.1410, 0000000.0.peg.1597, 0000000.0.peg.223, 0000000.0.peg.224, 0000000.0.peg.225, 0000000.0.peg.228, 0000000.0.peg.229, 0000000.0.peg.232, 0000000.0.peg.233, 0000000.0.peg.234, 0000000.0.peg.235, 0000000.0.peg.236, 0000000.0.peg.237, 0000000.0.peg.238, 0000000.0.peg.239, 0000000.0.peg.240, 0000000.0.peg.241, 0000000.0.peg.242, 0000000.0.peg.243, 0000000.0.peg.244, 0000000.0.peg.245, 0000000.0.peg.246, 0000000.0.peg.247, 0000000.0.peg.248, 0000000.0.peg.249, 0000000.0.peg.250, 0000000.0.peg.251, 0000000.0.peg.252, 0000000.0.peg.254, 0000000.0.peg.255, 0000000.0.peg.256, 0000000.0.peg.257, 0000000.0.peg.259, 0000000.0.peg.268, 0000000.0.peg.279, 0000000.0.peg.282, 0000000.0.peg.301, 0000000.0.peg.360, 0000000.0.peg.367, 0000000.0.peg.427, 0000000.0.peg.441, 0000000.0.peg.455, 0000000.0.peg.456, 0000000.0.peg.476, 0000000.0.peg.507, 0000000.0.peg.544, 0000000.0.peg.550, 0000000.0.peg.580, 0000000.0.peg.622, 0000000.0.peg.625, 0000000.0.peg.627, 0000000.0.peg.628, 0000000.0.peg.640, 0000000.0.peg.641, 0000000.0.peg.658, 0000000.0.peg.715, 0000000.0.peg.892, 0000000.0.peg.942, 0000000.0.peg.943, 0000000.0.peg.996